RHEA:37051: chlorophyllide a reductase

Enzyme classification: EC 1.3.7.15, chlorophyllide a reductase
Equation: 3-deacetyl-3-vinylbacteriochlorophyllide a + 2 oxidized [2Fe-2S]-[ferredoxin] + ADP + phosphate = chlorophyllide a + 2 reduced [2Fe-2S]-[ferredoxin] + ATP + H2O + H(+)
Left side:
- 3-deacetyl-3-vinylbacteriochlorophyllide a [3-vinylbacteriochlorophyllide a(2−)]: CHEBI:83373; formula C35H34MgN4O5, charge -2; SMILES C=Cc1c(C)c2n3c1=CC1=[N+]4C(=Cc5c(C)c6c7n5[Mg-2]34[N+]3=C(C=2)[C@@H](C)[C@H](CCC(=O)[O-])C3=C7[C-](C(=O)OC)C6=O)[C@H](CC)[C@H]1C
- ADP [ADP(3−)]: CHEBI:456216; formula C10H12N5O10P2, charge -3; SMILES Nc1ncnc2c1ncn2[C@@H]1O[C@H](COP(=O)([O-])OP(=O)([O-])[O-])[C@@H](O)[C@H]1O
- phosphate [hydrogenphosphate]: CHEBI:43474; formula HO4P, charge -2; SMILES O=P([O-])([O-])O
- 2 x oxidized [2Fe-2S]-[ferredoxin]: GENERIC:10000; reactive part [2Fe-2S](2+) (CHEBI:33737)
Right side:
- chlorophyllide a [chlorophyllide a(2−)]: CHEBI:83348; formula C35H32MgN4O5, charge -2; SMILES C=Cc1c(C)c2n3c1=CC1=[N+]4C(=Cc5c(C)c6c7n5[Mg-2]34[N+]3=C(C=2)[C@@H](C)[C@H](CCC(=O)[O-])C3=C7[C-](C(=O)OC)C6=O)C(CC)=C1C
- ATP [ATP(4−)]: CHEBI:30616; formula C10H12N5O13P3, charge -4; SMILES Nc1ncnc2c1ncn2[C@@H]1O[C@H](COP(=O)([O-])OP(=O)([O-])OP(=O)([O-])[O-])[C@@H](O)[C@H]1O
- H2O [water]: CHEBI:15377; formula H2O, charge 0; SMILES O
- H(+) [hydron]: CHEBI:15378; formula H, charge 1; SMILES [H+]
- 2 x reduced [2Fe-2S]-[ferredoxin]: GENERIC:10001; reactive part [2Fe-2S](1+) (CHEBI:33738)
Reaction SMILES (left to right): C=CC1=C(C)/C2=C/C3=[N+]4C(=C5C6=C(C(=O)[C-]5C(=O)OC)/C(C)=C5/C=C7/[C@H](CC)[C@@H](C)C8=[N+]7[Mg-2]4(N65)N2/C1=C\8)[C@@H](CCC(=O)[O-])[C@@H]3C.S1[Fe+]S[Fe+]1.S1[Fe+]S[Fe+]1.NC1=NC=NC2=C1N=CN2[C@@H]1O[C@H](COP(=O)([O-])OP(=O)([O-])[O-])[C@@H](O)[C@H]1O.O=P([O-])([O-])O>>C=CC1=C(C)/C2=C/C3=[N+]4C(=C5C6=C(C(=O)[C-]5C(=O)OC)/C(C)=C5/C=C7/C(CC)=C(C)C8=[N+]7[Mg-2]4(N65)N2/C1=C\8)[C@@H](CCC(=O)[O-])[C@@H]3C.S1[Fe]S[Fe+]1.S1[Fe]S[Fe+]1.NC1=NC=NC2=C1N=CN2[C@@H]1O[C@H](COP(=O)([O-])OP(=O)([O-])OP(=O)([O-])[O-])[C@@H](O)[C@H]1O.[H]O[H].[H+]
Status: approved, chemically balanced.
Cross-references: MetaCyc RXN-8792; KEGG R09053

Enzymes curated in Swiss-Prot (10 proteins, 6 organisms):
- Rhodobacter capsulatus (strain ATCC BAA-309 / NBRC 16581 / SB1003): bchX, Chlorophyllide reductase 35.5 kDa chain (P26177; experimental; PMID:16571720); bchY, Chlorophyllide reductase 52.5 kDa chain (P26178; experimental; PMID:16571720); bchZ, Chlorophyllide reductase subunit Z (P26179; experimental; PMID:16571720)
- Cereibacter sphaeroides (Rhodobacter sphaeroides): bchZ, Chlorophyllide reductase subunit Z (P0C0X6; by similarity)
- Cereibacter sphaeroides (strain ATCC 17023 / DSM 158 / JCM 6121 / CCUG 31486 / LMG 2827 / NBRC 12203 / NCIMB 8253 / ATH 2.4.1.) (Rhodobacter sphaeroides): bchX, Chlorophyllide reductase 35.5 kDa chain (Q02431; by similarity); bchY, Chlorophyllide reductase 52.5 kDa chain (Q02432; by similarity); bchZ, Chlorophyllide reductase subunit Z (Q3J1A0; by similarity)
- Erythrobacter longus: bchZ, Chlorophyllide reductase subunit Z (Q9KWI8; by similarity)
- Roseobacter denitrificans (strain ATCC 33942 / OCh 114) (Erythrobacter sp. (strain OCh 114)) (Roseobacter denitrificans): bchZ, Chlorophyllide reductase subunit Z (P26277; by similarity)
- Rubrivivax gelatinosus (strain NBRC 100245 / IL144): bchZ, Chlorophyllide reductase subunit Z (Q9JPB9; by similarity)

Literature: PMID:16571720, PMID:24637023, PMID:26088139, PMID:23386973
